Pyroptosis in cardiovascular pathologies: Role of noncoding RNAs
Regulation of pyroptosis in cardiovascular pathologies: Role of noncoding RNAs. Jinning Gao, et al. Mol Ther Nucleic Acids. 2021 Sep 3;25:220-236. PMC8368762, F1

The molecular signaling mechanisms of pyroptosis and other forms of RCD that mediate pathogenesis of CVDsPyroptosis can be triggered by the caspase-1-mediated canonical inflammasome pathway, caspase-4/5/11-mediated noncanonical inflammasome pathway, and caspase-3- and caspase-8-mediated alternative pathways. Apoptosis mainly occurs through three signal transduction pathways: death receptor pathway, mitochondrial pathway, and endoplasmic reticulum pathway. Necroptosis can be triggered by the activation of receptor-interacting protein kinase 1 (RIP1) and RIP3. RIP1 binds and activates RIP3 to form the necrosome that then recruits and activates the mixed lineage kinase domain-like (MLKL) protein to translocate to the plasma membrane. The mTOR kinase is a critical modulator of autophagy induction and UNC-51-like kinase-1 (ULK1) acts downstream of the mTOR complex. AMPK can either inhibit mTOR activity or directly phosphorylate ULK1 to activate the class III PI3K complex (containing hVsp34, beclin-1, p150, and ATG-14 or UVRAG) to activate autophagy. Ferroptosis can be triggered indirectly by blocking glutathione synthesis, and directly by inhibiting glutathione peroxidase 4 (GPX4) activity, or by intracellular iron (mostly Fe2+) accumulation that can effectively catalyze lipid ROS production, thereby initiating and propagating lipid peroxidation.

Automatic matches of the figure's words to Homo sapiens gene names (unchecked): ATF6, RIPK1, RIPK3, MLKL, IL33, FAS, TNF, FADD, TRADD, NLRP3, IL18, MTOR, GPX4
